bncs (ZFIN:ZDB-GENE-140124-1)
GO-CAM causal activity model. Organism: Danio rerio.

Annotated activities:
- ZDB-GENE-140124-1 acts causally upstream of or within regulation of bone mineralization [mutant phenotype: PMID 24051095]